# Hr38, Hormone receptor-like in 38 (Drosophila melanogaster)

Lipid-related gene in the LIPID MAPS Proteome Database (LMP008974). Gene ID 35332. UniProt P49869, E1JHM7.

Synonyms: 38E.3; 38E.7; CG1864; dHR38; Dhr38; DHR38; Dmel\CG1864; hr38; HR38; l(2)02306; NR4A4
Map Location: 38D5-38E3
Similarity: Belongs to the nuclear hormone receptor family.
Similarity: Contains nuclear receptor DNA-binding domain.
GO function: sequence-specific DNA binding (IEA); sequence-specific DNA binding transcription factor activity (IEA); steroid hormone receptor activity (IEA); zinc ion binding (IEA)
GO process: transcription, DNA-templated (IEA)
GO component: nucleus (IEA)
Domains: Nuclear hormone receptor, ligand-binding; Nuclear hormone receptor, ligand-binding, core; Steroid hormone receptor; Zinc finger, NHR/GATA-type; Zinc finger, nuclear hormone receptor-type